Man6GlcNAc2-protein-A123 (cpd37179) in ModelSEED biochemistry

formula C56H93N4O42R2, charge 1; SMILES *[NH2+][C@@H](CC(=O)N[C@@H]1O[C@H](CO)[C@@H](O[C@@H]2O[C@H](CO)[C@@H](O[C@@H]3O[C@H](CO[C@H]4O[C@H](CO[C@H]5O[C@H](CO)[C@@H](O)[C@H](O)[C@@H]5O)[C@@H](O)[C@H](O[C@H]5O[C@H](CO)[C@@H](O)[C@H](O)[C@@H]5O)[C@@H]4O)[C@@H](O)[C@H](O[C@H]4O[C@H](CO)[C@@H](O)[C@H](O)[C@@H]4O[C@H]4O[C@H](CO)[C@@H](O)[C@H](O)[C@@H]4O)[C@@H]3O)[C@H](O)[C@H]2NC(C)=O)[C@H](O)[C@H]1NC(C)=O)C(*)=O

Synonyms: Man6(GlcNAc)2-[protein] (isomer 6A1,2,3); N(4)-(alpha-D-Man-(1->2)-alpha-D-Man-(1->3)-[alpha-D-Man-(1->3)-[alpha-D-Man-(1->6)]-alpha-D-Man-(1->6)]-beta-D-Man-(1->4)-beta-D-GlcNAc-(1->4)-beta-D-GlcNAc)-L-Asn residue; a [(mannosyl)6(N-acetylglucosaminyl)2]-L-asparaginyl-[protein] (isomer 6A1,2,3)

MetaCyc Man6GlcNAc2-protein-A123; ChEBI 139500

Formed in:
- H2O + Man7GlcNAc2-protein-A123B1 <=> beta-D-Mannose + Man6GlcNAc2-protein-A123 (rxn41631)
- H2O + Man7GlcNAc2-protein-A123B3 <=> beta-D-Mannose + Man6GlcNAc2-protein-A123 (rxn46428)
Consumed in:
- H2O + Man6GlcNAc2-protein-A123 <=> beta-D-Mannose + Mannosyl5-N-Glycans (rxn47694)